SLC30A8 (Homo sapiens): relations recorded in Comparative Toxicogenomics Database
This database curates links between chemicals and genes. Its gene-to-gene pairs are inferred by rule, often only because both genes are linked to the same chemical, so the cited papers may not show a direct effect.

SLC30A8 catalyses a step that precedes the step catalysed by IL1A [PMID 2458983, 16984975].
SLC30A8 changes the state of A1BG [PMID 16984975, 23896426]; A2M [PMID 16984975, 23896426]; ADRB2 [PMID 11752207, 16567806, 16984975]; AGT [PMID 16984975, 23896426]; AHSG [PMID 16984975, 23896426]; ALB [PMID 16984975, 17034863, 23896426]; ALDOA [PMID 14534351, 16984975]; ALG2 [PMID 16984975, 18997320]; AMBP [PMID 16984975, 23896426]; APCS [PMID 16984975, 23896426]; APLP1 [PMID 16984975, 24855651]; APLP2 [PMID 16984975, 24855651]; APOA1 [PMID 16984975, 23896426]; APOA2 [PMID 16984975, 23896426]; APOA4 [PMID 16984975, 23896426]; APOB [PMID 16984975, 23896426]; APOE [PMID 16984975, 23896426]; APOL1 [PMID 16984975, 23896426]; APP [PMID 15699049, 16266835, 16325427, 16404590, 16648635, 16674922 and 4 more]; ARNT [PMID 11739637, 16984975]; ASPA [PMID 16984975, 17027983, 17194761]; ATXN3 [PMID 16984975, 17300980]; BDKRB1 [PMID 11880373, 16984975]; BID [PMID 16606632, 16984975]; C1QB [PMID 16984975, 23896426].
SLC30A8 changes the state of C1QC [PMID 16984975, 23896426]; C1R [PMID 16984975, 23896426]; C1S [PMID 16984975, 23896426]; C3 [PMID 16984975, 23896426]; C4B [PMID 16984975, 23896426]; C4BPA [PMID 16984975, 23896426]; C4BPB [PMID 16984975, 23896426]; C5 [PMID 16984975, 23896426]; C6 [PMID 16984975, 23896426]; C8A [PMID 16984975, 23896426]; C8B [PMID 16984975, 23896426]; C8G [PMID 16984975, 23896426]; CASP3 [PMID 16472982, 16799065, 16984975, 19887557, 29115570]; CASP9 [PMID 16984975, 29115570]; CCS [PMID 15736924, 16984975]; CDH1 [PMID 16844947, 16984975]; CFB [PMID 16984975, 23896426]; CFH [PMID 16984975, 23896426]; CFI [PMID 16984975, 23896426]; CLU [PMID 16984975, 23896426]; CP [PMID 16984975, 23896426]; CPN1 [PMID 16984975, 23896426]; CPN2 [PMID 16984975, 23896426]; CSNK2A1 [PMID 16984975, 22317921]; CTNNB1 [PMID 16844947, 16984975].
SLC30A8 changes the state of CXCL8 [PMID 16606632, 16984975, 30635848]; DCD [PMID 16984975, 23896426]; DSP [PMID 16984975, 23896426]; EEF1A1 [PMID 14534351, 16984975]; ENO1 [PMID 14534351, 16984975]; ESR1 [PMID 14640689, 16984975]; F12 [PMID 16984975, 23896426]; F13B [PMID 16984975, 23896426]; F2 [PMID 16984975, 23896426]; FCN3 [PMID 16984975, 23896426]; FGA [PMID 16984975, 23896426]; FN1 [PMID 16984975, 23896426]; GAPDH [PMID 14534351, 16984975]; GCLC [PMID 16984975]; GH1 [PMID 12915731, 16984975]; GLRA1 [PMID 16842826, 16984975]; GSN [PMID 16984975, 23896426]; HBA1 [PMID 16984975, 23896426]; HBA2 [PMID 16984975, 23896426]; HBB [PMID 16984975, 23896426]; HBEGF [PMID 12972402, 16984975]; HDAC1 [PMID 16439135, 16984975]; HDAC4 [PMID 16439135, 16984975]; HDAC8 [PMID 16681389, 16984975]; HIF1A [PMID 11739637, 16984975].
SLC30A8 changes the state of HMOX1 [PMID 16984975, 17244614]; HP [PMID 16984975, 23896426]; HPR [PMID 16984975, 23896426]; HPX [PMID 16984975, 23896426]; HRG [PMID 16984975, 23896426]; HRNR [PMID 16984975, 23896426]; HSF1 [PMID 16460681, 16984975, 17244614]; HSPA1A [PMID 16460681, 16984975, 17244614]; ICAM1 [PMID 16606632, 16984975]; IFNG [PMID 16984975, 17150331]; IGF1 [PMID 9648927, 16984975]; IGF1R [PMID 9648927, 16984975]; IGF2 [PMID 9648927, 16984975]; IGFALS [PMID 16984975, 23896426]; IGH [PMID 16984975, 23896426]; IGHA1 [PMID 16984975, 23896426]; IGHG1 [PMID 16984975, 23896426]; IGHG4 [PMID 16984975, 23896426]; IGHM [PMID 16984975, 23896426]; IGK [PMID 16984975, 23896426]; IGKV1-17 [PMID 16984975, 23896426]; IGKV3-20 [PMID 16984975, 23896426]; IGKV3D-15 [PMID 16984975, 23896426]; IGL [PMID 16984975, 23896426]; IGLV3-21 [PMID 16984975, 23896426].
SLC30A8 changes the state of IKBKB [PMID 16984975, 17029595]; IL10 [PMID 16984975, 17150331]; IL1B [PMID 2107032, 8980878, 9368606, 16984975]; IL3 [PMID 1530641, 16984975]; IL6 [PMID 16606632, 16984975]; IL6ST [PMID 16606632, 16984975]; INS [PMID 2669954, 9631292, 10521251, 11904301, 14704853, 16158220 and 5 more]; ITIH1 [PMID 16984975, 23896426]; ITIH2 [PMID 16984975, 23896426]; ITIH3 [PMID 16984975, 23896426]; ITIH4 [PMID 16984975, 23896426]; JCHAIN [PMID 16984975, 23896426]; JUP [PMID 16984975, 23896426]; KLK3 [PMID 16984975, 17253189]; KLKB1 [PMID 16984975, 23896426]; KNG1 [PMID 16984975, 23896426]; KRT1 [PMID 16984975, 23896426]; KRT10 [PMID 16984975, 23896426]; KRT14 [PMID 16984975, 23896426]; KRT16 [PMID 16984975, 23896426]; KRT2 [PMID 16984975, 23896426]; KRT5 [PMID 16984975, 23896426]; KRT6A [PMID 16984975, 23896426]; KRT9 [PMID 16984975, 23896426]; LATS1 [PMID 16984975, 35027733].
SLC30A8 changes the state of LATS2 [PMID 16984975, 35027733]; LBP [PMID 16984975, 23896426]; MDM2 [PMID 16965791, 16984975]; MDM4 [PMID 16965791, 16984975]; MGMT [PMID 12549918, 12974631, 16984975]; MID1 [PMID 16529770, 16984975]; MMP3 [PMID 12972402, 16984975]; MMP9 [PMID 16606632, 16984975, 17137715]; MT1A [PMID 10548558, 16984975, 20329713, 22242602]; MT2A [PMID 1459136, 11087412, 15698955, 16460681, 16984975, 17224279 and 1 more]; MT3 [PMID 11087412, 11994011, 12081484, 12220637, 12405537, 12911326 and 8 more]; MTF1 [PMID 1459136, 16460681, 16984975, 21883094]; NFKBIA [PMID 16984975, 17029595]; NME1 [PMID 14534351, 16984975]; ORM2 [PMID 16984975, 23896426]; P4HB [PMID 14534351, 16984975]; PARP1 [PMID 15966574, 16472982, 16799065, 16984975, 23377617, 24275069 and 5 more]; PDIA3 [PMID 14534351, 16984975]; PGLYRP2 [PMID 14506276, 16984975, 23896426]; PLG [PMID 16984975, 23896426]; PON1 [PMID 16984975, 23896426]; PRDX1 [PMID 14534351, 16984975]; PRLR [PMID 12915731, 16984975]; PSPH [PMID 14534351, 16984975]; PTK2 [PMID 12107073, 15966574, 16984975, 22523284, 23377617, 27488460 and 1 more].
SLC30A8 changes the state of PZP [PMID 16984975, 23896426]; S100A2 [PMID 16984975, 17050004, 17239974]; S100A7 [PMID 16984975, 23896426]; S100A8 [PMID 16984975, 17050004]; S100A9 [PMID 16984975, 17050004]; SELENOP [PMID 16984975, 23896426]; SEMG1 [PMID 16582407, 16984975]; SEMG2 [PMID 16984975, 17253189]; SERPINA1 [PMID 16984975, 23896426]; SERPINA3 [PMID 16984975, 23896426]; SERPINA4 [PMID 16984975, 23896426]; SERPINA5 [PMID 16984975, 17253189]; SERPINA6 [PMID 16984975, 23896426]; SERPIND1 [PMID 16984975, 23896426]; SHBG [PMID 16984975, 23896426]; SIVA1 [PMID 16683188, 16984975]; SLC15A1 [PMID 16984975, 21712612]; SLC39A7 [PMID 16984975, 22317921]; SLC5A1 [PMID 16984975, 20073493]; SOD1 [PMID 16583143, 16984975, 17888947, 19325915, 26694608]; SP1 [PMID 16984975, 20073493]; TF [PMID 16984975, 17034863, 23896426]; TNF [PMID 2107032, 8980878, 16984975, 22171008]; TNFAIP3 [PMID 16984975, 21035309]; TP53 [PMID 16768444, 16909841, 16984975, 17327663].
SLC30A8 changes the state of TP73 [PMID 16984975, 17170001]; TPI1 [PMID 14534351, 16984975]; TRAF1 [PMID 16984975, 21035309]; TTR [PMID 16984975, 17630783, 23896426]; TUFM [PMID 14534351, 16984975]; VEGFA [PMID 16606632, 16984975]; VTN [PMID 16984975, 23896426]; XPA [PMID 10783332, 15265038, 16984975, 17512921, 28552776].
SLC30A8 controls production of Zinc deficiency [PMID 16984975].
SLC30A8 is affected by CGP 52608 [PMID 28238834]; aflatoxin B1 [PMID 27153756, 30157460]; benzo[a]pyrene [PMID 22316170, 27901495]; bisphenol A [PMID 30816183, 31715268, 32528016]; cadmium atom [PMID 35301059]; entinostat [PMID 27188386]; fulvestrant [PMID 31601247]; triclosan [PMID 30510588]; valproic acid [PMID 25979313, 29154799].
SLC30A8 is in a complex with RORA.